perfluorohexanesulfonic acid
Type: chemical
Organism: Homo sapiens
Identifier: CHEBI:132448

Targets:
perfluorohexanesulfonic acid (chemical) up-regulates the activity of ESR1 by chemical activation. PMID 23764977
perfluorohexanesulfonic acid (chemical) up-regulates the activity of ESR2 by chemical activation. PMID 23764977
perfluorohexanesulfonic acid (chemical) up-regulates the activity of PPARD by chemical activation. PMID 31332417
perfluorohexanesulfonic acid (chemical) down-regulates the activity of AR by chemical inhibition. PMID 23764977